STARD13: innate immunity interactions
Curated in InnateDB. Organism: Homo sapiens.

- ITPR1 interacts with STARD13 (physical association). two hybrid, PMID 14697242
- STARD13 interacts with BAI2 (physical association). two hybrid, PMID 14697242
- STARD13 interacts with EGR1 (physical association; STARD13 dna). chromatin immunoprecipitation assay, prostate cancer cell line, PMID 19032775
- STARD13 interacts with EPB41L1 (physical association). two hybrid, PMID 14697242
- STARD13 interacts with HMGCR (physical association). two hybrid, PMID 14697242
- STARD13 interacts with HSP90AB1 (physical association). two hybrid, PMID 14697242
- STARD13 interacts with KIF1B (physical association). two hybrid, PMID 14697242
- STARD13 interacts with POLR2F (transcriptional regulation; STARD13 dna). chromatin immunoprecipitation assay, lymphocyte, Burkitt lymphoma cell line, PMID 23994473
- STARD13 interacts with SMARCD3 (physical association). two hybrid, PMID 14697242
- STARD13 interacts with TUBA1B (physical association). two hybrid, PMID 14697242; anti tag coimmunoprecipitation, kidney cell line, PMID 14697242
- TAX1BP1 interacts with STARD13 (physical association). two hybrid, PMID 14697242; anti tag coimmunoprecipitation, kidney cell line, PMID 14697242